MNXR197320: reaction in the MetaNetX namespace

Reaction: NADH (MNXM10) + all-trans-4-hydroxyretinal (MNXM1368622) + H(+) (MNXM1) = all-trans-4-hydroxyretinol (MNXM730551) + NAD(+) (MNXM8)
Mass and charge balanced.
Compounds:
- NADH (MNXM10; chebi:57945), C21H27N7O14P2, charge -2, SMILES NC(=O)C1=CN([C@@H]2O[C@H](COP(=O)([O-])OP(=O)([O-])OC[C@H]3O[C@@H](N4C=NC5=C4N=CN=C5N)[C@H](O)[C@@H]3O)[C@@H](O)[C@H]2O)C=CC1
- all-trans-4-hydroxyretinal (MNXM1368622; chebi:139346), C20H28O2, charge 0, SMILES CC1=C(/C=C/C(C)=C/C=C/C(C)=C/C=O)C(C)(C)CCC1O
- H(+) (MNXM1; mnx:PROTON), H, charge 1, SMILES [H+]
- all-trans-4-hydroxyretinol (MNXM730551; chebi:132259), C20H30O2, charge 0, SMILES CC1=C(/C=C/C(C)=C/C=C/C(C)=C/CO)C(C)(C)CCC1O
- NAD(+) (MNXM8; chebi:57540), C21H26N7O14P2, charge -1, SMILES NC(=O)C1=CC=C[N+]([C@@H]2O[C@H](COP(=O)([O-])OP(=O)([O-])OC[C@H]3O[C@@H](N4C=NC5=C4N=CN=C5N)[C@H](O)[C@@H]3O)[C@@H](O)[C@H]2O)=C1

The same reaction in each source database:
- Rhea 55936: all-trans-4-hydroxyretinol + NAD(+) = all-trans-4-hydroxyretinal + NADH + H(+)
